C5orf15 (Homo sapiens): relations recorded in Comparative Toxicogenomics Database

C5orf15 is affected by perfluorooctanoic acid [PMID 26879310].